Curated chemical-gene interactions, Comparative Toxicogenomics Database
Organism: Mus musculus

Interactions in context:
- the compound inhibits the reaction [[ENPP2 protein co-treated with Capsaicin] results in increased abundance of lysophosphatidic acid] (PMID 19014389)
- the compound inhibits the reaction [TAC1 protein results in increased expression of MMP12 mRNA] (PMID 18441096)
- the compound inhibits the reaction [TAC1 protein results in increased expression of TACR1 mRNA] (PMID 18441096)

Compound: 3-(2-methoxybenzylamino)-2-phenylpiperidine (MeSH C080755)
